Metal ion assimilation from the host

Organism: Homo sapiens
Source: Reactome R-HSA-9638482; GO: iron acquisition from host (GO:0044847)

In aerobic conditions iron ions are complexed as Fe3+, while in anaerobic or acidic environments iron is encountered in its more soluble form Fe2+. Enterobacteria have developed mechanisms to collect both types of iron from the environment, and the genes involved are especially seen in pathogenic strains (Miethke & Marahiel 2007, Wilson et al. 2016, Palmer & Skaar 2016). External degradation of heme by hemolysins facilitates iron assimilation. In addition to the acquisition of free iron, enterobacteria take up and degrade heme (reviewed in Caza & Kronstadt, 2013).
Other essential metal ions that are acquired from the host using distinct mechanisms are Zn2+, Mn2+, Co2+, Ni2+ and Cu2+ (Koh et al., 2015; reviewed in Palmer & Skaar).
Apart from direct import of metal ions, the main mechanism of acquisition is complexation of external ions with high-affinity siderophores and subsequent import of the respective complexes. Constitutionally expressed in E.coli are the siderophores enterobactin and hydroxamate. Pathogenic strains usually and additionally synthesize and utilize yersiniabactin, aerobactin, and/or salmochelin (reviewed in Braun & Braun, 2002; Miethke & Marahiel 2007).
PMID: 12354617, 17804665, 25824627, 27825668, 27617971, 24312900

Part of: Infection with Enterobacteria
Contains the pathways:
- Iron assimilation using enterobactin
- Heme assimilation

Steps, following the curated links (steps without a link are placed after those that make their inputs):

1. Aerobactin binds Fe3+
Inputs: aerobactin + Fe3+
Outputs: FeAer + 3 H+
Compartment: extracellular region
The main E.coli siderophore of hydroxamate/citrate type is aerobactin. It binds Fe3+ with high affinity (Brock et al., 1991; Ho et al., 2017).
Where:
  aerobactin = aerobactinate(3-)
  FeAer = ferric aerobactin
PMID: 1831796, 28771269
Next: step 2

2. IutA imports FeAer to the periplasm
Inputs: FeAer [extracellular region] + H+ [periplasmic space]
Outputs: FeAer [periplasmic space] + H+ [cytosol]
Enzyme or catalyst: IutA:TonB:ExbB:ExbD [cell outer membrane], siderophore-iron transmembrane transporter activity (active unit: iutA)
The IutA receptor imports the siderophore complex Fe3+:aerobactin to the periplasm. IutA belongs to the Outer Membrane Receptor (OMR) porin family. Needed energy probably comes from the TonB:ExbB:ExbD receptor energizer residing in the inner membrane, which uses the proton-motive force in an antiport mechanism (Bindereif et al., 1982; de Lorenzo et al., 1986; Woolridge et al., 1992). The iutA gene, together with the aerobactin biosynthesis operon, is located on the ColV plasmid. This mobile element is widely distributed in E.coli strains, especially in pathogenic ones (Reid et al., 2022).
Where:
  IutA:TonB:ExbB:ExbD = complex of TonB:ExbB:ExbD, iutA
  TonB:ExbB:ExbD = complex of TonB, ExbB, ExbD
PMID: 7042696, 2935523, 1534359, 35115531
Next: step 3

3. FhuBCD imports FeAer to the cytosol
Inputs: FeAer [periplasmic space] + ATP [cytosol]
Outputs: ADP [cytosol] + Pi [cytosol] + FeAer [cytosol]
Enzyme or catalyst: FhuBCD [plasma membrane], siderophore-iron transmembrane transporter activity (active unit: fhuB)
FhuBCD transports Fe3+:hydroxamate siderophores from the E.coli periplasm to the cytosol. FhuB is a member of the ATP-binding cassette superfamily, so it likely consumes one ATP molecule during the transport. Besides the E.coli specific aerobactin, it also imports fungi-produced hydroxamate-type siderophores loaded with Fe3+ (Clarke et al., 2002; Hu & Zheng, 2021; reviewed in Köster, 1991).
Where:
  FhuBCD = complex of fhuC, fhuD, fhuB
PMID: 34887516, 11805094, 1830209

4. Ybt binds Fe3+
Inputs: Ybt + Fe3+
Outputs: Ybt:Fe3+ + H+
Compartment: extracellular region
Yersiniabactin (Ybt) binds iron ions (Fe3+, free or complexed with other compounds) with very high affinity forming the ferric yersiniabactin complex (Ybt:Fe3+) (Miller et al. 2006, Koh et al. 2015).
Where:
  Ybt = yersiniabactin(1-)
  Ybt:Fe3+ = ferric yersiniabactin
PMID: 25824627, 16806483
Next: step 6

5. Ybt binds Cu2+
Inputs: Ybt + Cu2+
Outputs: Ybt:Cu2+ + H+
Compartment: extracellular region
E.coli yersiniabactin (Ybt) binds copper (Cu2+) ions with very high affinity forming the complex Ybt:Cu2+ (Chaturvedi et al., 2012; Chaturvedi et al., 2013; Koh et al. 2015; Koh et al., 2018).
Where:
  Ybt:Cu2+ = cupric yersiniabactin
PMID: 25824627, 16806483, 28759019, 24283977
Next: step 6

6. FyuA transports Ybt:Fe/Cu from extracellular space to the periplasm
Inputs: Ybt:Fe/Cu [extracellular region] + H+ [periplasmic space]
Outputs: Ybt:Fe/Cu [periplasmic space] + H+ [cytosol]
Enzyme or catalyst: FyuA:TonB:ExbB:ExbD [cell outer membrane], siderophore-iron transmembrane transporter activity (active unit: FyuA)
The FyuA receptor imports ferric/cupric yersiniabactin complexes (Ybt:Fe, Ybt:Cu) to the periplasm. It belongs to the Outer Membrane Receptor (OMR) porin family. Needed energy probably comes from the TonB:ExbB:ExbD receptor energizer residing in the inner membrane, which uses the proton-motive force in an antiport mechanism (Koh et al. 2015; Koh et al., 2018; reviewed in Palmer & Skaar, 2015).
Where:
  Ybt:Fe/Cu = any of Ybt:Cu2+, Ybt:Fe3+
  FyuA:TonB:ExbB:ExbD = complex of FyuA, TonB:ExbB:ExbD
PMID: 25824627, 27617971, 28759019
Next: step 7

7. YbtPQ transports Ybt:Fe/Cu to the cytosol
Inputs: Ybt:Fe/Cu [periplasmic space] + ATP [cytosol]
Outputs: ADP [cytosol] + Ybt:Fe/Cu [cytosol] + Pi [cytosol]
Enzyme or catalyst: YbtPQ [plasma membrane], siderophore-iron transmembrane transporter activity
The heterodimeric ABC importer of uropathogenic E.coli (UPEC) YbtPQ (YbtP:YbtQ, Yersiniabactin ATP-binding/permease protein) uses one ATP molecule to transport yersiniabactin-metal complexes to the bacterial cytosol (Fetherston et al., 1999; Koh et al., 2016; Wang et al., 2020; Hu et al., 2024).
Where:
  YbtPQ = complex of ybtP, UTI89_C2180
PMID: 38540742, 10231486, 32076651, 26883590

8. FecA:TonB:ExbB:ExbD imports Fe3+-citrates to periplasm
Inputs: Fe3+-citrates [extracellular region] + H+ [periplasmic space]
Outputs: Fe3+-citrates [periplasmic space] + H+ [cytosol]
Enzyme or catalyst: FecA:TonB:ExbB:ExbD [periplasmic space], siderophore-iron transmembrane transporter activity (active unit: fecA)
The FecA receptor imports Fe3+-citrates to the periplasm. FecA belongs to the Outer Membrane Receptor (OMR) porin family. Needed energy probably comes from the TonB:ExbB:ExbD receptor energizer residing in the inner membrane, which uses the proton-motive force in an antiport mechanism. In environments with high citrate concentrations (like certain gut regions), import of Fe3+-citrates reduces the need to produce siderophores for iron acquisition (Hussein et al., 1981; Yue et al., 2003).
Where:
  Fe3+-citrates = any of Fe3+-citrate, Fe3+-dicitrate
  Fe3+-citrate = iron(III) citrate
  Fe3+-dicitrate = iron(III) dicitrate(3-)
  FecA:TonB:ExbB:ExbD = complex of fecA, TonB:ExbB:ExbD
PMID: 12948487, 6268411
Next: step 9

9. FecBCDE imports Fe3+-citrates to cytosol
Inputs: Fe3+-citrates [periplasmic space] + ATP [cytosol]
Outputs: Fe3+-citrates [cytosol] + ADP [cytosol] + Pi [cytosol]
Enzyme or catalyst: FecBCDE [plasma membrane], iron chelate transmembrane transporter activity (active unit: fecC)
E.coli ABC transporter complex FecBCDE imports Fe3+-citrates and other loaded tricarboxylic acid-based siderophores into the cytosol, using one molecule of ATP (Staudenmaier et al., 1989; Braun & Herrmann, 2007; Banerjee et al., 2016).
Where:
  FecBCDE = complex of fecB, fecC, fecD, fecE
PMID: 17660286, 26600288, 2651410

10. EfeUOB transport Fe2+ from periplasmic space to the cytosol
Inputs: Fe2+ [periplasmic space]
Outputs: Fe2+ [cytosol]
Enzyme or catalyst: EfeUOB [plasma membrane], ferrous iron transmembrane transporter activity (active unit: EfeU)
Under acidic or anaerobic conditions iron may be prevalent in the reduced ferrous form (Fe2+). The virulence of pathogenic bacteria is enhanced by Fe2+ import (Stojiljkovic et al. 1993). Ferrous iron is thought to diffuse freely through the outer membrane porins. Transport through the plasma membrane is facilitated by the EfeUOB system which is dysfunctional in many non-pathogenic bacteria due to a deletion mutation. In contrast, the EfeUOB operon of the enterohaemorrhagic strain, O157:H7, lacks any frameshift and is functional (Grosse et al., 2006; Cao et al. 2007). EfeUOB belongs to the Iron/Lead Transporter (ILT) family that has homologs in bacteria and fungi.
Where:
  EfeUOB = complex of EfeU, EfeB, EfeO
PMID: 17627767, 8472918, 16987175

11. FeoAB transports Fe2+ from periplasmic space to the cytosol
Inputs: GTP [cytosol] + Fe2+ [periplasmic space]
Outputs: GDP [cytosol] + Pi [cytosol] + Fe2+ [cytosol]
Enzyme or catalyst: FeoA:FeoB [plasma membrane], ferrous iron transmembrane transporter activity
Activated by: K+ [cytosol]
Under acidic or anaerobic conditions iron may be prevalent in the reduced ferrous form (Fe2+). The import of Fe2+ enhances pathogenic bacteria virulence (Stojiljkovic et al. 1993). Ferrous iron is thought to diffuse freely through outer membrane porins. Transport through the plasma membrane is mediated by the FeoAB system which consists of a large transmembrane GTPase protein, FeoB, and a small accessory cytoplasmic protein, FeoA. GTP hydrolysis delivers the energy needed for transport (Kammler et al. 1993, Marlovits et al., 2002; Lau et al. 2013, Lau et al. 2016). Biochemical analyses demonstrated that the GTPase activity of FeoB is activated by K+, which leads to a 20-fold acceleration in its hydrolysis rate (Ash et al. 2010).
Where:
  FeoA:FeoB = complex of FeoB, FeoA
PMID: 20220129, 26684538, 12446835, 23104801, 8407793, 8472918

12. ZnuABC transports Zn2+ to cytosol
Inputs: ATP [cytosol] + Zn2+ [periplasmic space]
Outputs: ADP [cytosol] + Pi [cytosol] + Zn2+ [cytosol]
Enzyme or catalyst: ZnuABC [plasma membrane], zinc ion transmembrane transporter activity (active unit: ZnuBC)
E.coli High-affinity zinc uptake system ZnuABC imports Zn2+ to the cytosol. It consists of the zinc binding protein ZnuA and the ABC-type transporter complex ZnuB:ZnuC. The Zinc uptake regulation protein Zur, when complexed with Zn2+, inhibits transcription of ZnuA, ZnuB and ZnuC (Patzer & Handke, 1998; Chandra et al., 2007; Li & Jogl, 2007; reviewed in Palmer & Skaar, 2015).
Where:
  ZnuABC = complex of znuA, 2 ZnuBC
  ZnuBC = complex of znuC, znuB
PMID: 17399739, 9680209, 27617971, 17306297

Participating genes (sub-pathways included) (2): HBA1, HBB
Escherichia coli K-12 genes: acrA, acrB, acrD, dppA, dppB, dppC, dppD, dppF, entS, exbB, exbD, fecA, fecB, fecC, fecD, fecE, feoA, feoB, fepA, fepB, fepC, fepD, fepG, fes, fhuB, fhuC, fhuD, macA, macB, mdtA, mdtB, mdtC, mppA, tolC, tonB, yqjH, yqjI, znuA, znuB, znuC
Escherichia coli genes: chuA, fyuA, hbp, iutA
Escherichia coli UTI89 genes: UTI89_C2180, ybtP
Escherichia coli O157:H7 genes: efeB, efeO, efeU
Escherichia coli O127:H6 str. E2348/69 genes: espC